SLC25A3
Organism: Homo sapiens

Complexes listed under this subunit:
HT_SC_Cluster371: SLC25A5, SLC25A4, SLC25A6, SLC25A3, SLC25A31 [Compleat]
HT_DM_Cluster123: ACSL4, ACSL3, SLC25A3, RAB39A, RAB42, RAB39B [Compleat; PMID 22036573]